Regulator: SUPT4H1 (SPT4 homolog, DSIF elongation factor subunit)
Species: Homo sapiens
Database: CollecTRI2
Regulator class: candidate transcription cofactor
Content: signed links from curated resources and from text mining of abstracts (ExTRI2); counts in brackets are statements of an increase or a decrease

Activated targets (3):
- GABARAPL1 (GABA type A receptor associated protein like 1): ExTRI2; PMID 32054419
- HTT (huntingtin): ExTRI2 (3 up, 0 down); PMID 25760041, 22341442
- LGALS7B (galectin 7B): ExTRI2; PMID 15902270

Targets with no sign in the literature, given a positive sign by the database's default rules (2):
- C9orf72 (C9orf72-SMCR8 complex subunit): ExTRI2; PMID 27516603
- POLI (DNA polymerase iota): ExTRI2; PMID 16908835, 21467039
